Events in order:
1. Molecular initiating event: Succinate dehydrogenase, inhibited [molecular level]
2. Key event: Increase, Mitochondrial dysfunction [cellular level]
3. Key event: Degeneration of dopaminergic neurons of the nigrostriatal pathway [organ level]
4. Adverse outcome: Parkinsonian motor deficits [individual level]

Causal links:
- Succinate dehydrogenase, inhibited leads to Increase, Mitochondrial dysfunction (adjacent)
- Increase, Mitochondrial dysfunction leads to Degeneration of dopaminergic neurons of the nigrostriatal pathway (adjacent)
- Degeneration of dopaminergic neurons of the nigrostriatal pathway leads to Parkinsonian motor deficits (adjacent)

Name: Inhibition of the mitochondrial complex II of nigro-striatal neurons leads to parkinsonian motor deficits
Adverse outcome pathway 588, AOP-Wiki. Short name: Mitochondrial dysfunction and Neurotoxicity (cII)

Regulatory relevance (Parkinsonian motor deficits):
Neurotoxic effects shall be carefully addressed and reported in routine required regulatory toxicological studies (acute toxicity studies,short-term toxicity studies, long term toxicity and carcinogenicity studies and reproductive toxicity studies). Regarding neurotoxicity in rodents, inclusion of neurotoxicity investigations in routine toxicology studies shall also be considered. For pesticide active substances the circumstances in which neurotoxicity studies should be performed are listed in Regulation (EU) No 283/2013:
Specific neurotoxicity studies in rodents shall be performed in case of one those following conditions:
- there is indication of neurotoxicity in routine toxicity studies carried out with the active substance;
- the active substance is a structurally related to known neurotoxic compound;
- the active substance has a neurotoxic mode of pesticidal action.
As a result, specific neurotoxicity studies are not routinely required for all pesticide active substances. Specific neurotoxicity testing becomes obligatory only if neurotoxicity has been observed during histopathological evaluation or in case of structural analogy with a known neurotoxic compound. Motor activity should be measured once in short-term repeated dose toxicity studies (OECD 407, 408 and 422) and several times in specific neurotoxicity studies (OECD 424, OECD 426 and cohort 2 of OECD 443). However, this is not a requirement in chronic toxicity studies unless neurotoxic effects have been reported in the shorter studies. The same test (measures horizontal and/or vertical movements in a test chamber) is implemented in both routine studies and neurotoxicity studies. Coordination and balance are evaluated by rotation or rotarod or pole tests, and gait abnormalities by forepaw stride length test. Those tests are not required by any repeated dose toxicity OECD guidelines and they can be optionally incorporated in the design of neurotoxicity studies OECD 424 and OECD 426.
Although motor deficits is the AO in this AOP, degeneration of DA neurons, is also considered an adverse effect in the regulatory framework, even in the absence of clear clinical symptoms or motor deficits. Morphological assessment of brain structures is a standard requirement in the regulatory toxicological studies supporting the risk assessment of chemical substances and it is a regulatory expectation that the anatomical structures belonging to the nigrostriatal pathway would be included and evaluated as part of the standard evaluation of the brain. Treatment related neuronal degeneration, when occurring as a consequence of the treatment, is generally dose-dependent in incidence and severity. However, if not accompanied by clinical signs or behavioral changes indicative of central nervous system pathology, minimal loss of DA neurons would likely remain undetected in the standard histological evaluation, due to the presence of non DA neurons or as a consequence of the subjectivity of non-quantifiable analysis, unless specific markers are used. As multiple forms of perturbation can affect the neurons, some changes are potentially still reversible (e.g. loss of TH or DA) and irreversibility should be confirmed as part of the assessment. It is then important to apply a sensitive and appropriate method (Switzer 2000) and evaluation of the phenotypic markers in the striatum and in the SNpc should be always performed as a minimum standard (Minnema et al., 2014) when investigating perturbation of the nigrostriatal pathway. It should additionally consider that rat is likely to be a poor model to capture this kind of hazard, as demonstrated by the poor sensitivity of rat to MPTP or related compounds and this should be taken into account for the design and interpretation of the studies.
Dissimilarities of chemical induced animal models to human disease are also important and should be carefully weighted when considering the duration and schedule of the study/treatment. Differently from the human disease, with the MPTP animal model, the damage occurs rapidly, is hardly progressive, is little age-dependent and formation of Lewy bodies is sometime not occurring (Efremova et al., 2015). Therefore, for different animals models, the standard 90 days toxicity study could not match with the chronic and progressive characteristics of the human disease and compensatory changes influencing DA metabolism and turnover and protein catabolism can occur during the treatment period with an impact on the time of onset of the lesion (Ossowska et al., 2005).

Known modulating factors:
Modulating Factor (MF) | Influence or Outcome | KER(s) involved
| |